Pathway figure: Ferroptosis Meets Cell–Cell Contacts
Paper: Ferroptosis Meets Cell–Cell Contacts. Cornelia Dietrich, et al. Cells. 2021 Sep;10(9):2462. PMC8471828, F6
Automatic matches of the figure's words to Homo sapiens gene names (unchecked): CDH1, LATS2, LATS1, ACSL4

Caption: Regulation of ferroptosis by E-cadherin and EMT. Left: E-cadherin activates the Hippo pathway, thereby inactivating YAP- and TAZ-activity. This leads directly or indirectly to decreased expression of proteins that are relevant for ferroptosis (note that decreased levels of NOX4 and NOX2 are due to reduced expression of EMP1 and ANGPTL4, respectively, see text for details). However, involvement of additional genes and/or signalling pathways is likely. Ferroptosis is blocked. Right: EMT—for instance, triggered by activation of ZEB—leads to a loss of E-cadherin expression and inhibition of the Hippo pathway. Although the downstream targets have not been elucidated so far, YAP/TAZ activation supports ferroptosis. Additional pathways remain to be elucidated. However, this can be counterbalanced by phosphorylation of AKT (or, possibly, other mechanisms). Activated AKT may lead to a decreased level of ACSL4 as well as increased formation of MUFAs and CoQ10 via mTORC1 stimulation. Ferroptosis is prevented.
